Regulon: GalR regulon
Organism: Lactobacillus brevis ATCC 367
Source: RegPrecise 3
Regulator type: Transcription factor
Regulation mode: repressor
Size: 7 genes in 3 operons
Method: comparative genomics reconstruction; positions are relative to the first gene's start codon
Biological process: Galactosides utilization; Galactose utilization
Effector: Galactose
Regulator family: LacI
Regulator locus tag: LVIS_1901
Regulog: GalR - Lactobacillaceae

Regulated operons:
Operon galK-galE-galT-galR
  Site: AAAACTTTACTAAAAATTT at -38 (score 5.9)
  galK (LVIS_1904): Galactokinase (EC 2.7.1.6)
  galE (LVIS_1903): UDP-glucose 4-epimerase (EC 5.1.3.2)
  galT (LVIS_1902): Galactose-1-phosphate uridylyltransferase (EC 2.7.7.10)
  galR (LVIS_1901): Galactose utilization transcriptional regulator GalR, LacI family
Operon LVIS_1906-lacS
  Site: ATTGATTTACTAAATTTTT at -222 (score 5.1)
  LVIS_1906: Conserved hypothetical protein
  lacS (LVIS_1905): Lactose and galactose permease, GPH translocator family
Operon galM
  Site: CGAATTTTAGTAAAAAATT at -84 (score 5.3)
  galM (LVIS_1908): Aldose 1-epimerase (EC 5.1.3.3)
